GTF2IP13 (Homo sapiens): relations recorded in Comparative Toxicogenomics Database

GTF2IP13 is affected by aristolochic acid A [PMID 33212167].